Possible Homo sapiens genes, matched automatically to the figure's text: CD163, HP, C3

Caption: Schematic mechanism of CR3 regulates brain damage and hematoma resolution after ICH and the effect of minocycline treatment. The ICH insult activates the complement cascade. CR3 activation can exacerbate brain injury after ICH by promoting oxidative stress in perihematomal microglia and cortical neurons. Complement-mediated erythrolysis results in the release of hemoglobin, and CR3 activation upregulates the CD163-OH-1 pathway to accelerate hematoma clearance. Minocycline inhibits C1q and CR3, and alleviates brain damage via repressing CR3-induced oxidative stress and hematoma resolution.
Paper: Role of complement C1q/C3-CR3 signaling in brain injury after experimental intracerebral hemorrhage and the effect of minocycline treatment. Yonghe Zheng, et al. Front Immunol. 2022;13:919444. PMC9520460, F10
Pathway figure: Complement C1q/C3-CR3 signaling in brain injury after experimental intracerebral hemorrhage and the effect of minocycline treatment
